Left side:
- methotrexate [methotrexate(2−)] (inside): CHEBI:50681; formula C20H20N8O5, charge -2; SMILES CN(Cc1cnc2nc(N)nc(N)c2n1)c1ccc(C(=O)N[C@@H](CCC(=O)[O-])C(=O)[O-])cc1
- H(+) [hydron] (inside): CHEBI:15378; formula H, charge 1; SMILES [H+]
Right side:
- methotrexate [methotrexate(2−)] (outside): CHEBI:50681; formula C20H20N8O5, charge -2; SMILES CN(Cc1cnc2nc(N)nc(N)c2n1)c1ccc(C(=O)N[C@@H](CCC(=O)[O-])C(=O)[O-])cc1
- H(+) [hydron] (outside): CHEBI:15378; formula H, charge 1; SMILES [H+]
Reaction SMILES (left to right): CN(CC1=C\N=C2\N=C(N)N=C(N)\C2=N\1)C1=CC=C(C(=O)N[C@@H](CCC(=O)[O-])C(=O)[O-])C=C1.[H+]>>CN(CC1=C\N=C2\N=C(N)N=C(N)\C2=N\1)C1=CC=C(C(=O)N[C@@H](CCC(=O)[O-])C(=O)[O-])C=C1.[H+]
Status: approved, transport across a membrane, chemically balanced.

Enzymes curated in Swiss-Prot (7 proteins, 7 organisms):
- Mus musculus (Mouse): Slc46a1, Proton-coupled folate transporter (Q6PEM8; experimental; PMID:17962486)
- Bos taurus (Bovine): SLC46A1, Proton-coupled folate transporter (Q05B81; by similarity)
- Danio rerio (Zebrafish) (Brachydanio rerio): slc46a1, Proton-coupled folate transporter (Q7ZWG6; by similarity)
- Gallus gallus (Chicken): SLC46A1, Proton-coupled folate transporter (F1NJ67; by similarity)
- Homo sapiens (Human): SLC46A1, Proton-coupled folate transporter (Q96NT5; curator inference; PMID:18524888, PMID:19762432, PMID:22345511, PMID:25608532, PMID:29326243, PMID:32893190, PMID:34619546)
- Rattus norvegicus (Rat): Slc46a1, Proton-coupled folate transporter (Q5EBA8; curator inference; PMID:18174275)
- Xenopus laevis (African clawed frog): slc46a1, Proton-coupled folate transporter (Q6DCX5; by similarity)

Literature: PMID:17962486, PMID:32893190

These participants make up RHEA:70163: methotrexate(in) + H(+)(in) = methotrexate(out) + H(+)(out)
